2,22-Dideoxyecdysone (cpd16282) in ModelSEED biochemistry

formula C27H44O4, charge 0, mass 432.0; SMILES C[C@H](CCCC(C)(C)O)[C@H]1CC[C@@]2(O)C3=CC(=O)[C@@H]4C[C@@H](O)CC[C@]4(C)[C@H]3CC[C@]12C; InChIKey CRCTVUFFBCIURJ-DJHAZVFJSA-N

Synonyms: 2,22-deoxyecdysone; 3beta,5beta-Ketotriol; 3beta,5beta-ketotriol; 5beta-ketotriol

KEGG C16494; MetaCyc CPD-15498

Formed in:
- 3beta,5beta-Ketodiol => 2,22-Dideoxyecdysone (rxn11519)
- O2 + 3beta,5beta-Ketodiol + Reduced flavin <=> H2O + H+ + Flavin + 2,22-Dideoxyecdysone (rxn41555)
Consumed in:
- 2,22-Dideoxyecdysone => 2-Deoxyecdysone (rxn11520)
- O2 + 2 H+ + 2,22-Dideoxyecdysone + 2 Reduced-adrenal-ferredoxins <=> H2O + 2-Deoxyecdysone + 2 Oxidized-adrenal-ferredoxins (rxn45145)